# Mexiletine
KEGG drug group DG00197

[Class]
  Cardiovascular agent
  DG01653  Antiarrhythmics
  DG01652  Class I antiarrhythmic agent
  DG01651  Class Ib antiarrhythmic agent
  Metabolizing enzyme substrate
  DG01892  CYP1A2 substrate
  DG01644  CYP2D6 substrate

[Members]
  D08215  Mexiletine (INN)
  D00639  Mexiletine hydrochloride (JP18/USP)  <JP/US>

[Comment]
  ATC code: C01BB02
